2-methylamine-furan phosphate (cpd24818) in ModelSEED biochemistry

formula C6H9NO5P, charge -1, mass 207.0; SMILES [NH3+]Cc1cc(COP(=O)([O-])[O-])co1; InChIKey UAFNGMRXHNAKEN-UHFFFAOYSA-M

Synonyms: 3-(hydroxymethyl)-5-furanammoniomethyl phosphate(1-); 5-(aminomethyl)-3-furanmethanol phosphate; [5-(aminomethyl)-3-furyl]methyl phosphate; [5-(aminomethyl)furan-3-yl]methyl phosphate; [5-(azaniumylmethyl)-3-furyl]methyl phosphate

MetaCyc CPD-7644; ChEBI 83431

Formed in:
- Amino-Acids-20 + 2-furaldehyde phosphate <=> 2-Oxo-carboxylates + 2-methylamine-furan phosphate (rxn24630)
- L-Alanine + 2-furaldehyde phosphate <=> Pyruvate + 2-methylamine-furan phosphate (rxn47122, EC 2.6.1.108)
Consumed in:
- Tyramine + 2-methylamine-furan phosphate => Phosphate + p-(beta-aminoethyl)phenoxy-methyl-2-(aminomethyl)furan (rxn24631)
- ATP + 2-methylamine-furan phosphate <=> ADP + 5-(aminomethyl)-3-furanmethanol diphosphate (rxn48557, EC 2.7.4.31)